MNXR170416: reaction in the MetaNetX namespace

Reaction: pentanoyl-CoA (MNXM1104372) + H2O (WATER) = H(+) (MNXM1) + pentanoate (MNXM3382) + CoA (MNXM727276)
Mass and charge balanced.
Compounds:
- pentanoyl-CoA (MNXM1104372; chebi:57389), C26H40N7O17P3S, charge -4, SMILES CCCCC(=O)SCCNC(=O)CCNC(=O)[C@H](O)C(C)(C)COP(=O)([O-])OP(=O)([O-])OC[C@H]1O[C@@H](N2C=NC3=C2N=CN=C3N)[C@H](O)[C@@H]1OP(=O)([O-])[O-]
- H2O (WATER; mnx:WATER), H2O, charge 0, SMILES [H]O[H]
- H(+) (MNXM1; mnx:PROTON), H, charge 1, SMILES [H+]
- pentanoate (MNXM3382; chebi:31011), C5H9O2, charge -1, SMILES CCCCC(=O)[O-]
- CoA (MNXM727276; chebi:57287), C21H32N7O16P3S, charge -4, SMILES CC(C)(COP(=O)([O-])OP(=O)([O-])OC[C@H]1O[C@@H](N2C=NC3=C2N=CN=C3N)[C@H](O)[C@@H]1OP(=O)([O-])[O-])[C@@H](O)C(=O)NCCC(=O)NCCS

The same reaction in each source database:
- Rhea 55052: pentanoyl-CoA + H2O = pentanoate + CoA + H(+)
